Reaction: N-(1-Deoxy-D-fructos-1-yl)amine (MNXM1562533) + O2 (MNXM735438) = 2-[(3S,4R,5R)-3,4,5,6-Tetrahydroxy-2-oxohexylidene]amine (MNXM1562534) + H2O2 (MNXM732620)
Not balanced or not checked.
Compounds:
- N-(1-Deoxy-D-fructos-1-yl)amine (MNXM1562533; keggC:C22523), C7H14NO5*, charge 0, SMILES [*]CNCC(=O)[C@@H](O)[C@H](O)[C@H](O)CO
- O2 (MNXM735438; chebi:15379), O2, charge 0, SMILES O=O
- 2-[(3S,4R,5R)-3,4,5,6-Tetrahydroxy-2-oxohexylidene]amine (MNXM1562534; keggC:C22524), C7H12NO5*, charge 0, SMILES [*]C/N=C/C(=O)[C@@H](O)[C@H](O)[C@H](O)CO
- H2O2 (MNXM732620; chebi:16240), H2O2, charge 0, SMILES [H]OO[H]

The same reaction in each source database:
- KEGG: N-(1-Deoxy-D-fructos-1-yl)amine + Oxygen <=> 2-[(3S,4R,5R)-3,4,5,6-Tetrahydroxy-2-oxohexylidene]amine + Hydrogen peroxide

Names: fructosyl amine oxidase (glucosone-forming)
EC numbers: 1.5.3.25 (fructosyl amine oxidase (glucosone-forming))
Source identifiers: KEGG R13024
MetaNetX MNXR199126
